Pyruvate Metabolism in an unnamed organism
Subsystem of Jerby2010_Liver_Metabolism (BioModels MODEL1009150002), a genome-scale metabolic model of an unnamed organism. It holds 28 reactions and 41 genes.

1. malic enzyme (NADP), mitochondrial (ME2m), EC 1.1.1.40
   L-Malate + NADP+ -> CO2 + NADPH + Pyruvate  (mitochondrion)
   Genes: (4200.1) or (10873.1)

2. pyruvate carboxylase (PCm), EC 6.4.1.1
   ATP + Bicarbonate + Pyruvate -> ADP + H+ + Oxaloacetate + Phosphate  (mitochondrion)
   Genes: (5091.1) or (5091.2)

3. L-lactate dehydrogenase (LDH_Lm), EC 1.1.1.27
   L-Lactate + NAD+ <-> H+ + NADH + Pyruvate  (mitochondrion)
   Genes: 3939.1

4. methyglyoxylate synthase 2 (from g3p) (MGSA2)
   Glyceraldehyde 3-phosphate -> Methylglyoxal + Phosphate  (cytoplasm)

5. D-Lactaldehyde:NADP+ 1-oxidoreductase (LALDO2)
   H+ + Methylglyoxal + NADPH -> D-Lactaldehyde + NADP+  (cytoplasm)
   Genes: (10327.1) or (8574.1) or (10327.2) or (231.1)

6. Propane-1,2-diol:NAD+ 1-oxidoreductase (PPDOx)
   H+ + D-Lactaldehyde + NADH -> (R)-Propane-1,2-diol + NAD+  (cytoplasm)
   Genes: 8574.1

7. alcohol dehydrogenase (D-1,2-propanediol) (ALCD21_D), EC 1.1.1.77
   (R)-Propane-1,2-diol + NAD+ -> H+ + D-Lactaldehyde + NADH  (cytoplasm)
   Genes: (130.1) or (284273.2) or (126.1) or (131.1) or (124.1) or (125.1 and 124.1) or (125.1 and 126.1) or (137872.1) or (125.1) or (127.1) or (126.1 and 124.1) or (284273.1) or (128.1)

8. Propane-1,2-diol:NADP+ 1-oxidoreductase (PPDOy), EC 1.1.1
   H+ + D-Lactaldehyde + NADPH -> (R)-Propane-1,2-diol + NADP+  (cytoplasm)
   Genes: (8574.1) or (231.1) or (10327.2) or (10327.1)

9. alcohol dehydrogenase (D-lactaldehyde) (ALCD22_D)
   D-Lactaldehyde + NAD+ -> H+ + Methylglyoxal + NADH  (cytoplasm)
   Genes: (126.1) or (137872.1) or (126.1 and 124.1) or (127.1) or (130.1) or (284273.1) or (125.1 and 124.1) or (128.1) or (124.1) or (125.1) or (284273.2) or (131.1) or (125.1 and 126.1)

10. D-lactaldehyde dehydrogenase (LALDD)
   D-Lactaldehyde + NADP+ <-> H+ + Methylglyoxal + NADPH  (cytoplasm)
   Genes: 9380.1

11. D-Lactaldehyde:NAD+ 1-oxidoreductase (LALDO2x), EC 1.1.1.78, 1.1.1.79
   H+ + Methylglyoxal + NADH -> D-Lactaldehyde + NAD+  (cytoplasm)
   Genes: 8574.1

12. D-Lactaldehyde:NAD+ oxidoreductase (glutathione-formylating) (LALDO)
   Reduced glutathione + D-Lactaldehyde + NAD+ <-> H+ + (R)-S-Lactoylglutathione + NADH  (cytoplasm)
   Genes: 128.1

13. hydroxyacylglutathione hydrolase (GLYOX), EC 3.1.2.6
   H2O + (R)-S-Lactoylglutathione -> Reduced glutathione + H+ + D-Lactate  (cytoplasm)
   Genes: (3029.1) or (84264.2) or (84264.1)

14. lactoylglutathione lyase (LGTHL), EC 4.4.1.5
   Reduced glutathione + Methylglyoxal -> (R)-S-Lactoylglutathione  (cytoplasm)
   Genes: 2739.1

15. D-lactate dehydrogenase (LDH_D), EC 1.1.1.28
   D-Lactate + NAD+ <-> H+ + NADH + Pyruvate  (cytoplasm)
   Genes: (197257.1) or (197257.2)

16. lactaldehyde dehydrogenase (LCADi_D), EC 1.2.1.23, 1.2.1.3
   H2O + D-Lactaldehyde + NAD+ -> 2 H+ + D-Lactate + NADH  (cytoplasm)
   Genes: (218.1) or (223.1) or (8854.2) or (224.1) or (222.1) or (8854.1) or (221.1) or (216.1) or (8854.3) or (501.1) or (220.1)

17. aldose reductase (methylglyoxal) (ALR2), EC 1.1.1, 1.1.1.-
   H+ + Methylglyoxal + NADPH -> Acetol + NADP+  (cytoplasm)
   Genes: (10327.2) or (8574.1) or (10327.1) or (231.1)

18. acetol monooxygenase (ACTLMO)
   Acetol + H+ + NADPH + O2 -> 2 H2O + Methylglyoxal + NADP+  (cytoplasm)
   Genes: 1571.1

19. aldose reductase (acetol) (ALR3)
   Acetol + H+ + NADPH -> (S)-Propane-1,2-diol + NADP+  (cytoplasm)
   Genes: (10327.2) or (8574.1) or (10327.1) or (231.1)

20. alcohol dehydrogenase (L-1,2-propanediol) (ALCD21_L)
   (S)-Propane-1,2-diol + NAD+ -> H+ + L-Lactaldehyde + NADH  (cytoplasm)
   Genes: (130.1) or (125.1) or (124.1) or (128.1) or (126.1) or (284273.2) or (126.1 and 124.1) or (127.1) or (125.1 and 124.1) or (137872.1) or (284273.1) or (125.1 and 126.1) or (131.1)

21. alcohol dehydrogenase (L-lactaldehyde) (ALCD22_L), EC 1.1.1.21, 1.1.1.6, 1.1.1.78
   L-Lactaldehyde + NAD+ -> H+ + Methylglyoxal + NADH  (cytoplasm)
   Genes: (126.1) or (137872.1) or (126.1 and 124.1) or (127.1) or (130.1) or (284273.1) or (125.1 and 124.1) or (128.1) or (124.1) or (125.1) or (284273.2) or (131.1) or (125.1 and 126.1)

22. lactaldehyde dehydrogenase (LCADi), EC 1.2.1.22
   H2O + L-Lactaldehyde + NAD+ -> 2 H+ + L-Lactate + NADH  (cytoplasm)
   Genes: (218.1) or (223.1) or (8854.2) or (224.1) or (222.1) or (8854.1) or (221.1) or (216.1) or (8854.3) or (501.1) or (220.1)

23. L-Lactate dehydrogenase, cytosolic/mitochondrial (L-LACDcm)
   2 Ferricytochrome c [mitochondrion] + L-Lactate [cytoplasm] -> 2 Ferrocytochrome C [mitochondrion] + 2 H+ [cytoplasm] + Pyruvate [cytoplasm]
   Genes: 124637.1

24. acetyl-CoA hydrolase (ACOAHi)
   Acetyl-CoA + H2O -> Acetate + CoA + H+  (cytoplasm)
   Genes: 134526.1

25. malic enzyme (NADP) (ME2), EC 1.1.1.40
   L-Malate + NADP+ -> CO2 + NADPH + Pyruvate  (cytoplasm)
   Genes: 4199.1

26. malic enzyme (NAD), mitochondrial (ME1m), EC 1.1.1.38, 1.1.1.39
   L-Malate + NAD+ -> CO2 + NADH + Pyruvate  (mitochondrion)
   Genes: 4200.1

27. methylglyoxal synthase (MGSA), EC 4.2.3.3
   Dihydroxyacetone phosphate -> Methylglyoxal + Phosphate  (cytoplasm)

28. acetone monooxygenase (ACTNMO)
   Acetone + H+ + NADPH + O2 -> Acetol + H2O + NADP+  (cytoplasm)
   Genes: 1571.1

Genes: 5091.1, 5091.2, 4200.1, 10873.1, 1571.1, 8574.1, 231.1, 10327.2, 10327.1, 126.1, 137872.1, 124.1, 127.1, 130.1, 284273.1, 125.1, 128.1, 284273.2, 131.1, 134526.1, 9380.1, 197257.1, 197257.2, 3939.1, 218.1, 223.1, 8854.2, 224.1, 222.1, 8854.1, 221.1, 216.1, 8854.3, 501.1, 220.1, 4199.1, 2739.1, 124637.1, 3029.1, 84264.2, 84264.1